Curated chemical-gene interactions, Comparative Toxicogenomics Database
Organism: Danio rerio

Effects on cell and tissue processes:
- the compound affects response to cyanide, in Embryo, Nonmammalian (PMID 29879736)

Compound: Dichloroacetic Acid (MeSH D003999)
